Relations of Homo sapiens MIR1246 in Comparative Toxicogenomics Database, through Pathway Commons

MIR1246 is affected by (-)-citrinin [PMID 30428381]; 17beta-hydroxy-5alpha-androstan-3-one [PMID 25846647]; Licochalcone B [PMID 33647349]; Radon [PMID 23294299]; arecoline [PMID 21750350]; benzo[a]pyrene [PMID 22048643, 27901495]; biphenyl-4-amine [PMID 24857880]; birabresib [PMID 30076183]; butanal [PMID 26079696]; mibolerone [PMID 25846647]; myclobutanil [PMID 23159985]; ochratoxin A [PMID 30428381]; paracetamol [PMID 28545106, 29067470]; propanal [PMID 26079696]; propiconazole [PMID 23159985]; sodium arsenite [PMID 28972549]; sporidesmin A [PMID 28193462]; triadimefon [PMID 23159985]; valproic acid [PMID 29154799].